Data on one enzyme class from the literature (BRENDA) (part 6 of 7)
Substrates and products in Thermobifida fusca: 1,4-dimethoxybenzene + [reduced NADPH-hemoprotein reductase] + O2 -> ? [Schallmey 2011]; anisole + [reduced NADPH-hemoprotein reductase] + O2 -> ? [Schallmey 2011]; benzyl methyl sulfide + [reduced NADPH-hemoprotein reductase] + O2 -> benzyl methyl sulfoxide + benzyl methyl sulfone + [oxidized NADPH-hemoprotein reductase] + H2O (50% conversion; product: product ratio of 78:22) [Schallmey 2011]; ethyl phenyl sulfide + [reduced NADPH-hemoprotein reductase] + O2 -> ethyl phenyl sulfoxide + ethyl phenyl sulfone + [oxidized NADPH-hemoprotein reductase] + H2O (70% conversion; product: product ratio of 52:18) [Schallmey 2011]; ethylbenzene + [reduced NADPH-hemoprotein reductase] + O2 -> (R)-1-phenylethanol + 1-phenylethanone + [oxidized NADPH-hemoprotein reductase] + H2O (product: product ratio of 88:12) [Schallmey 2011]; indole + [reduced NADPH-hemoprotein reductase] + O2 -> (2Z)-2-(3-oxo-1,3-dihydro-2H-indol-2-ylidene)-1,2-dihydro-3H-indol-3-one + (3Z)-3-(3-oxo-1,3-dihydro-2H-indol-2-ylidene)-1,3-dihydro-2H-indol-2-one + [oxidized NADPH-hemoprotein reductase] + H2O [Schallmey 2011]; methyl 4-methylphenyl sulfide + [reduced NADPH-hemoprotein reductase] + O2 -> methyl 4-methylphenyl sulfoxide + methyl 4-methylphenyl sulfone + [oxidized NADPH-hemoprotein reductase] + H2O (41% conversion; product: product ratio of 95:5) [Schallmey 2011]; methyl phenyl sulfide + O2 + NADH -> methyl phenyl sulfoxide + methyl phenyl sulfone + NAD+ + H2O (55% conversion; product: product ratio of 77:23) [Schallmey 2011]; no activity with 3-acetylindole [Schallmey 2011]; N-acetylindole + [reduced NADPH-hemoprotein reductase] + O2 -> 1-acetyl-1,2-dihydro-3H-indol-3-one + 1-acetyl-1,3-dihydro-2H-indol-2-one + [oxidized NADPH-hemoprotein reductase] + H2O [Schallmey 2011]; propylbenzene + [reduced NADPH-hemoprotein reductase] + O2 -> (R)-1-phenyl-1-propanol + (R)-1-phenyl-1-propanol + 1-phenylpropan-1-one + [oxidized NADPH-hemoprotein reductase] + H2O (product: product ratio of 79:7:14) [Schallmey 2011]; styrene + O2 + reduced putidaredoxin -> (S)-styrene oxide + 2-phenylethanol + oxidized putidaredoxin + H2O (product: product ratio of 81:19) [Schallmey 2011]; toluene + O2 + NADH -> ? [Schallmey 2011]
Subunits in Thermobifida fusca: x * 48000, SDS-PAGE [Schallmey 2011]
Molecular weight in Thermobifida fusca: 48000 Da (x * 48000, SDS-PAGE) [Schallmey 2011]
Thermal stability in Thermobifida fusca: 50-67 °C (the enzyme is moderately thermostable with an apparent melting temperature of 67°C and exhibits still 90% of initial activity after incubation at 50°C) [Schallmey 2011]
Cloning in Thermobifida fusca: expressed in Escherichia coli C43(DE3) cells [Schallmey 2011]
Purification in Thermobifida fusca: Q Sepharose column chromatography and HisTrap HP column chromatography [Schallmey 2011]
Substrates and products in Bacillus cereus: 11-oxoprogesterone + [reduced NADPH-hemoprotein reductase] + O2 -> ? [Furuya 2009]; chlormadinone acetate + [reduced NADPH-hemoprotein reductase] + O2 -> ? [Furuya 2009]; compactin + [reduced NADPH-hemoprotein reductase] + O2 -> ? [Furuya 2009]; medroxyprogesterone acetate + [reduced NADPH-hemoprotein reductase] + O2 -> ? [Furuya 2009]; methyltestosterone + [reduced NADPH-hemoprotein reductase] + O2 -> ? [Furuya 2009]; progesterone + [reduced NADPH-hemoprotein reductase] + O2 -> ? [Furuya 2009]; testosterone + [reduced NADPH-hemoprotein reductase] + O2 -> ? [Furuya 2009]; testosterone enanthate + [reduced NADPH-hemoprotein reductase] + O2 -> ? (CYP107) [Furuya 2009]
Cofactors in Bacillus cereus: NADPH [Furuya 2009]
Cloning in Bacillus cereus: into pET21a vector, amplified in Escherichia coli DH5alpha cells and expressed under control of the T7 promoter in Escherichia coli BL21 Star (DE3) [Furuya 2009]; into pET21d vector, amplified in Escherichia coli DH5alpha cells and expressed under control of the T7 promoter in Escherichia coli BL21 Star (DE3) [Furuya 2009]
Natural substrates and products in Streptomyces venezuelae: macrolide YC-17 + [reduced NADPH-hemoprotein reductase] + O2 -> methymycin + [oxidized NADPH-hemoprotein reductase] + H2O (Hydroxylation of C-10 position yield methymycin and of the C-12 neomethymycin. Hydroxylation at both positions yields novamethymycin.) [Lee 2005]; macrolide YC-17 + [reduced NADPH-hemoprotein reductase] + O2 -> neomethymycin + [oxidized NADPH-hemoprotein reductase] + H2O (Hydroxylation of C-10 position yield methymycin and of the C-12 neomethymycin. Hydroxylation at both positions yields novamethymycin.) [Lee 2005]; macrolide YC-17 + [reduced NADPH-hemoprotein reductase] + O2 -> novamethymycin + [oxidized NADPH-hemoprotein reductase] + H2O (Hydroxylation of C-10 position yield methymycin and of the C-12 neomethymycin. Hydroxylation at both positions yields novamethymycin.) [Lee 2005]; the enzyme is involved in macrolide biosynthesis and performs unusual C4-hydroxylation [Lee 2005]; narbomycin + [reduced NADPH-hemoprotein reductase] + O2 -> pikromycin + [oxidized NADPH-hemoprotein reductase] + H2O (the organism is a pikromycin producer) [Lee 2005]
Substrates and products in Streptomyces venezuelae: structural diversification of macrolactones by the substrate-flexible enzyme, substrate specificity, degree of plasticity towards alternative substrates, overview, modeling of macrolide conformations and enzyme-substrate complex [Lee 2005]; narbomycin + [reduced NADPH-hemoprotein reductase] + O2 -> pikromycin + [oxidized NADPH-hemoprotein reductase] + H2O [Lee 2005]; oleandomycin + [reduced NADPH-hemoprotein reductase] + O2 -> 4-hydroxy-oleandomycin + [oxidized NADPH-hemoprotein reductase] + H2O [Lee 2005]
Cofactors in Streptomyces venezuelae: Ferredoxin [Lee 2005]
Variants in Streptomyces venezuelae: construction of an enzyme deletion mutant strain HK954, showing blocked biosynthesis of endogenous macrolactone aglycones [Lee 2005]
pH optimum in Streptomyces venezuelae: 7.2 (assay at) [Lee 2005]
Temperature optimum in Streptomyces venezuelae: 37 °C (assay at) [Lee 2005]
Cloning in Streptomyces venezuelae: gene pikC, expression of His-tagged enzyme in Escherichia coli strain BL21(DE3) [Lee 2005]
Purification in Streptomyces venezuelae: recombinant His-tagged PikC from Escherichia coli strain BL21(DE3) by nickel affinity chromatography to homogeneity [Lee 2005]
Substrates and products in Candida tropicalis: decanoic acid + [reduced NADPH-hemoprotein reductase] + O2 -> ? + [oxidized NADPH-hemoprotein reductase] + H2O [Eschenfeldt 2003]; dodecanoic acid + [reduced NADPH-hemoprotein reductase] + O2 -> ? + [oxidized NADPH-hemoprotein reductase] + H2O (isozyme CYP52A17, good substrate) [Eschenfeldt 2003]; eicosenoic acid + [reduced NADPH-hemoprotein reductase] + O2 -> ? + [oxidized NADPH-hemoprotein reductase] + H2O [Eschenfeldt 2003]; linoleic acid + [reduced NADPH-hemoprotein reductase] + O2 -> ? + [oxidized NADPH-hemoprotein reductase] + H2O (isozyme CYP52A17, good substrate, isozyme CYP52A13, good substrate) [Eschenfeldt 2003]; myristic acid + [reduced NADPH-hemoprotein reductase] + O2 -> omega-hydroxy-myristic acid + [oxidized NADPH-hemoprotein reductase] + H2O (isozyme CYP52A17, best substrate; product: isoform CYP52A17, additional fornmation of about 15% dicarbonic acid) [Eschenfeldt 2003]; oleic acid + [reduced NADPH-hemoprotein reductase] + O2 -> omega-hydroxy oleic acid + n-decan-dicarboxylic acid + [oxidized NADPH-hemoprotein reductase] + H2O (isozyme CYP52A13, best substrate,isozyme CYP52A17, good substrate; product: isozyme CYP52A13, products in ratio 1:1, CYP52A17, ratio 3:7 of hydroxy- and dicarboxy-product) [Eschenfeldt 2003]; palmitic acid + [reduced NADPH-hemoprotein reductase] + O2 -> ? + [oxidized NADPH-hemoprotein reductase] + H2O (isozyme CYP52A17, good substrate) [Eschenfeldt 2003]; stearic acid + [reduced NADPH-hemoprotein reductase] + O2 -> ? + [oxidized NADPH-hemoprotein reductase] + H2O [Eschenfeldt 2003]
Cofactors in Candida tropicalis: cytochrome P450 [Eschenfeldt 2003]; NADPH [Eschenfeldt 2003]
KM in Candida tropicalis: 0.023 mM for myristic acid (isozyme CYP52A17, pH 7.4, 35°C) [Eschenfeldt 2003]; 0.075 mM for oleic acid (isozyme CYP52A17, pH 7.4, 35°C) [Eschenfeldt 2003]; 0.084 mM for oleic acid (isozyme CYP52A13, pH 7.4, 35°C) [Eschenfeldt 2003]; 0.11 mM for myristic acid (isozyme CYP52A13, pH 7.4, 35°C) [Eschenfeldt 2003]
Localisation in Candida tropicalis: microsome [Eschenfeldt 2003]
Cloning in Candida tropicalis: both isozymes CYP52A13, CYP52A17 [Eschenfeldt 2003]
Reaction and mechanism in Solanum tuberosum: RH + [reduced NADPH-hemoprotein reductase] + O2 = ROH + [oxidized NADPH-hemoprotein reductase] + H2O (reaction mechanism) [Gorinova 2005]
Natural substrates and products in Solanum tuberosum: chlorotoluron + [reduced NADPH-hemoprotein reductase] + O2 -> ? (a combination of oxidative N-demethylation and hydroxylation of the ring-methyl group) [Gorinova 2005]; the enzyme catalyzes a wide range of reactions in secondary metabolism, overview, the enzyme is important in metabolism of herbicides, overview [Gorinova 2005]
Cofactors in Solanum tuberosum: FAD [Gorinova 2005]; NADPH [Gorinova 2005]
Metals and ions in Solanum tuberosum: Fe2+ (heme iron) [Gorinova 2005]
Activators (+) in Solanum tuberosum: induction of P450 in wounded tissues, all plant P450s depend on NADPH-cytochrome P450 reductase for providing the reducing equivalents needed to activate molecular oxygen, induction of the enzyme by light due to coupling of P450 monooxygenase to photosynthetic electron transfer systems in chloroplasts, overview [Gorinova 2005]
Inhibitors (-) in Solanum tuberosum: Atrazine (a herbicide) [Gorinova 2005]; chlorotoluron (a herbicide) [Gorinova 2005]; Diuron (a herbicide) [Gorinova 2005]
Localisation in Solanum tuberosum: microsome (membrane-bound) [Gorinova 2005]
Variants in Solanum tuberosum: transgenic potato plants expressing CYP1A1 and its fused enzyme with yeast reductase showed tolerance to the herbicide chlorotoluron, some of them are tolerant to the herbicides diuron and atrazine, the transgenic plants also show increased activity against 7-ethoxycoumarin, overview [Gorinova 2005]
Subunits in Solanum tuberosum: the enzyme is a membrane-bound heme protein, that consists of a protoporphyrin IX and an apoprotein, which confers the substrate specificity [Gorinova 2005]
Application in Solanum tuberosum: agriculture (cytochrome P450 monooxygenase as a tool for metabolizing of herbicides in plants) [Gorinova 2005]; biotechnology (cytochrome P450 monooxygenase as a tool for metabolizing of herbicides in plants) [Gorinova 2005]
Substrates and products in Streptomyces coelicolor: arachidonic acid + [reduced NADPH-hemoprotein reductase] + O2 -> 18-hydroxyarachidonic acid + 14,15-epoxyeicosa-5,8,11-trienoic acid + 11,12-epoxyeicosa-5,8,14-trienoic acid + [oxidized NADPH-hemoprotein reductase] + H2O (product: reaction products generated by isoform CYP102B1) [Lamb 2010]; arachidonic acid + [reduced NADPH-hemoprotein reductase] + O2 -> 18-hydroxyarachidonic acid + 14,15-epoxyeicosa-5,8,11-trienoic acid + [oxidized NADPH-hemoprotein reductase] + H2O (product: reaction products generated by isoform CYP102A1) [Lamb 2010]; palmitate, stearate, and oleate show negligible binding to isoform CYP102B1, in contrast to CYP102A1 [Lamb 2010]; oleic acid + [reduced NADPH-hemoprotein reductase] + O2 -> ? [Lamb 2010]; palmitic acid + [reduced NADPH-hemoprotein reductase] + O2 -> ? [Lamb 2010]; stearic acid + [reduced NADPH-hemoprotein reductase] + O2 -> ? [Lamb 2010]
Cofactors in Streptomyces coelicolor: heme [Lamb 2010]; NADPH [Lamb 2010]
Function in Streptomyces coelicolor: physiological function (isoform CYP102B1 is not required for normal cell growth and secondary metabolite productio) [Lamb 2010]
Cloning in Streptomyces coelicolor: expressed in Escherichia coli BL21(DE3) cells [Lamb 2010]
Purification in Streptomyces coelicolor: Ni-NTA column chromatography, gel filtration [Lamb 2010]
Natural substrates and products in Streptomyces tubercidicus: avermectin + [reduced NADPH-hemoprotein reductase] + O2 -> 4''-oxo-avermectin + [oxidized NADPH-hemoprotein reductase] + H2O (4''-oxo-avermectin is a key intermediate in the manufacture of the agriculturally important insecticide emamectin benzoate from the natural product avermectin, overview) [Jungmann 2005]
Substrates and products in Streptomyces tubercidicus: avermectin + [reduced NADPH-hemoprotein reductase] + O2 -> 4''-oxo-avermectin + [oxidized NADPH-hemoprotein reductase] + H2O (avermectin oxidation activity) [Jungmann 2005]
Cofactors in Streptomyces tubercidicus: Ferredoxin [Jungmann 2005]
KM in Streptomyces tubercidicus: kinetic analysis of recombinant enzymes [Jungmann 2005]
kcat in Streptomyces tubercidicus: 0.048 s-1 for avermectin (pH 7.0, 30°C, recombinant Ema1) [Jungmann 2005]
Specific activity in Streptomyces tubercidicus: 0.001-0.06 µmol/min/mg (purified recombinant Ema1 and Ema16 proteins) [Jungmann 2005]
pH optimum in Streptomyces tubercidicus: 7 (assay at) [Jungmann 2005]
Temperature optimum in Streptomyces tubercidicus: 30 °C (assya at) [Jungmann 2005]
Cloning in Streptomyces tubercidicus: gene family ema, DNA and amino acid sequence determination and analysis, overexpression of His-tagged ema1 and ema16 in Escherichia coli strain BL21(DE3), subcloning in Escherichia coli and Streptomyces lividans [Jungmann 2005]
Purification in Streptomyces tubercidicus: recombinant His-tagged Ema1 and Ema16 from Escherichia coli to near-homogeneity by a two-step purification procedure [Jungmann 2005]
Reaction and mechanism in Phelipanche ramosa: RH + [reduced NADPH-hemoprotein reductase] + O2 = ROH + [oxidized NADPH-hemoprotein reductase] + H2O (reaction mechanism) [Gorinova 2005]
Natural substrates and products in Phelipanche ramosa: the enzyme catalyzes a wide range of reactions in secondary metabolism, overview, the enzyme is important in metabolism of herbicides, overview [Gorinova 2005]
Cofactors in Phelipanche ramosa: FAD [Gorinova 2005]; NADPH [Gorinova 2005]
Metals and ions in Phelipanche ramosa: Fe2+ (heme iron) [Gorinova 2005]
Activators (+) in Phelipanche ramosa: induction of P450 in wounded tissues, all plant P450s depend on NADPH-cytochrome P450 reductase for providing the reducing equivalents needed to activate molecular oxygen, induction of the enzyme by light due to coupling of P450 monooxygenase to photosynthetic electron transfer systems in chloroplasts, overview [Gorinova 2005]
Inhibitors (-) in Phelipanche ramosa: chlorotoluron (chlorotoluron treatment of the transgenic plants could lead to inhibition of the germination of broomrape, overview) [Gorinova 2005]
Localisation in Phelipanche ramosa: microsome (membrane-bound) [Gorinova 2005]
Source tissue in Phelipanche ramosa: seed [Gorinova 2005]
Variants in Phelipanche ramosa: the herbicide chlorotoluron delayed the germination and development of Orobanche ramosa seeds in case of use of transgenic plants tolerant to the herbicide [Gorinova 2005]
Subunits in Phelipanche ramosa: the enzyme is a membrane-bound heme protein, that consists of a protoporphyrin IX and an apoprotein, which confers the substrate specificity [Gorinova 2005]
Application in Phelipanche ramosa: the use of genetically engineered herbicide resistant plants is one of the most effective ways for broomrape control, since the parasitic plant damages the agriculturally important tobacco plants in Bulgaria, overview [Gorinova 2005]
Reaction and mechanism in Triticum aestivum: RH + [reduced NADPH-hemoprotein reductase] + O2 = ROH + [oxidized NADPH-hemoprotein reductase] + H2O (reaction mechanism) [Gorinova 2005]
Natural substrates and products in Triticum aestivum: chlorotoluron + [reduced NADPH-hemoprotein reductase] + O2 -> ? (a combination of oxidative N-demethylation and hydroxylation of the ring-methyl group) [Gorinova 2005]; diclofop + [reduced NADPH-hemoprotein reductase] + O2 -> ? (ring-hydroxylation) [Gorinova 2005]; the enzyme catalyzes a wide range of reactions in secondary metabolism, overview, the enzyme is important in metabolism of herbicides, overview [Gorinova 2005]
Cofactors in Triticum aestivum: FAD [Gorinova 2005]; NADPH [Gorinova 2005]
Metals and ions in Triticum aestivum: Fe2+ (heme iron) [Gorinova 2005]
Activators (+) in Triticum aestivum: induction of P450 in wounded tissues, all plant P450s depend on NADPH-cytochrome P450 reductase for providing the reducing equivalents needed to activate molecular oxygen, induction of the enzyme by light due to coupling of P450 monooxygenase to photosynthetic electron transfer systems in chloroplasts, overview [Gorinova 2005]
Localisation in Triticum aestivum: microsome (membrane-bound) [Gorinova 2005]
Subunits in Triticum aestivum: the enzyme is a membrane-bound heme protein, that consists of a protoporphyrin IX and an apoprotein, which confers the substrate specificity [Gorinova 2005]
Application in Triticum aestivum: agriculture (the enzyme is of great importance commercially not only from the point of view of herbicide resistance but also in terms of ecotoxicology) [Gorinova 2005]; environmental protection (the enzyme is of great importance commercially not only from the point of view of herbicide resistance but also in terms of ecotoxicology) [Gorinova 2005]
Natural substrates and products in Claviceps purpurea: elymoclavine + [reduced NADPH-hemoprotein reductase] + O2 -> paspalic acid + [oxidized NADPH-hemoprotein reductase] + H2O (product: the product is the precursor for D-lysergic acid) [Haarmann 2006]; the enzyme possibly also catalyzes the oxidation of agroclavine, overview, the enzyme bridges the clavine and ergoline alkaloid pathways, it is critical in the ergot alkaloid gene cluster [Haarmann 2006]
Substrates and products in Claviceps purpurea: elymoclavine + [reduced NADPH-hemoprotein reductase] + O2 -> paspalic acid + [oxidized NADPH-hemoprotein reductase] + H2O [Haarmann 2006]; the enzyme possibly also catalyzes the oxidation of agroclavine, overview [Haarmann 2006]
Cofactors in Claviceps purpurea: NADPH [Haarmann 2006]
Metals and ions in Claviceps purpurea: Fe2+ (a heme iron, the enzyme is a cytochrome P450 monooxygenase) [Haarmann 2006]
Variants in Claviceps purpurea: construction of a disrution-inactivated, enzyme-deficient mutant DELTAP450-1, that accumulates agroclavine, elymoclavine, and chanoclavine, but not ergopeptines, feeding experiments [Haarmann 2006]
Subunits in Claviceps purpurea: x * 58200, amino acid sequence calculation [Haarmann 2006]
Molecular weight in Claviceps purpurea: 58200 Da (x * 58200, amino acid sequence calculation) [Haarmann 2006]
Cloning in Claviceps purpurea: gene cloA, localization in the ergot alkaloid gene cluster, DNA and amino acid sequence determination and analysis, complementation of enzyme-deficient mutant DELTAP450-1 [Haarmann 2006]
Substrates and products in Frankia inefficax DSM 45817: 4-androstene-3,17-dione + [reduced NADPH-hemoprotein reductase] + H+ + O2 -> ? + [oxidized NADPH-hemoprotein reductase] + H2O [Lau 2019]; 4-tert-butylcyclohexyl acetate + [reduced NADPH-hemoprotein reductase] + H+ + O2 -> ? + [oxidized NADPH-hemoprotein reductase] + H2O [Lau 2019]; alpha-ionone + [reduced NADPH-hemoprotein reductase] + H+ + O2 -> ? + [oxidized NADPH-hemoprotein reductase] + H2O [Lau 2019]; alpha-santonin + [reduced NADPH-hemoprotein reductase] + H+ + O2 -> ? + [oxidized NADPH-hemoprotein reductase] + H2O [Lau 2019]; ambroxide + [reduced NADPH-hemoprotein reductase] + H+ + O2 -> ? + [oxidized NADPH-hemoprotein reductase] + H2O [Lau 2019]; androsterone + [reduced NADPH-hemoprotein reductase] + H+ + O2 -> ? + [oxidized NADPH-hemoprotein reductase] + H2O [Lau 2019]; beta-damasone + [reduced NADPH-hemoprotein reductase] + H+ + O2 -> ? + [oxidized NADPH-hemoprotein reductase] + H2O [Lau 2019]; beta-ionol + [reduced NADPH-hemoprotein reductase] + H+ + O2 -> ? + [oxidized NADPH-hemoprotein reductase] + H2O [Lau 2019]; beta-ionone + [reduced NADPH-hemoprotein reductase] + H+ + O2 -> ? + [oxidized NADPH-hemoprotein reductase] + H2O [Lau 2019]; cholesterol + [reduced NADPH-hemoprotein reductase] + H+ + O2 -> ? + [oxidized NADPH-hemoprotein reductase] + H2O [Lau 2019]; cis-nerolidol + [reduced NADPH-hemoprotein reductase] + H+ + O2 -> ? + [oxidized NADPH-hemoprotein reductase] + H2O [Lau 2019]; dehydroepiandrosterone + [reduced NADPH-hemoprotein reductase] + H+ + O2 -> ? + [oxidized NADPH-hemoprotein reductase] + H2O [Lau 2019]; estrone + [reduced NADPH-hemoprotein reductase] + H+ + O2 -> ? + [oxidized NADPH-hemoprotein reductase] + H2O [Lau 2019]
Substrates and products in Tepidiphilus thermophilus: decanoic acid + [reduced NADPH-hemoprotein reductase] + O2 -> ? + [oxidized NADPH-hemoprotein reductase] + H2O [Zhang 2020]
Cofactors in Tepidiphilus thermophilus: heme [Zhang 2020]; [2Fe-2S]-center [Zhang 2020]
Variants in Tepidiphilus thermophilus: E723A (residue located between [2Fe-2S] cluster and heme, about 15% of wild-type activity) [Zhang 2020]; E729A (residue located between [2Fe-2S] cluster and heme, no activity detecable) [Zhang 2020]; F378A (residue located between [2Fe-2S] cluster and heme, no activity detecable) [Zhang 2020]; Q725A (residue located between [2Fe-2S] cluster and heme, about 100% of wild-type activity) [Zhang 2020]; R388A (residue located between [2Fe-2S] cluster and heme, no activity detecable) [Zhang 2020]; R392A (residue located between [2Fe-2S] cluster and heme, about 110% of wild-type activity) [Zhang 2020]; R718A (residue located between [2Fe-2S] cluster and heme, no activity detecable) [Zhang 2020]; S726A (residue located between [2Fe-2S] cluster and heme, about 30% of wild-type activity) [Zhang 2020]
Crystal structure in Tepidiphilus thermophilus: structure of full-length CYP116B46. The continuous polypeptide chain comprises three functional domains, which align with the direction of electrons traveling from FMN to the heme through the [2Fe-2S] cluster. FMN and the [2Fe-2S] cluster are positioned closely, which facilitates efficient electron shuttling. The edge-to-edge straight-line distance between the [2Fe-2S] cluster and heme is approx. 25.3 A [Zhang 2020]
Natural substrates and products in Macrobrachium lamarrei: effect of toxification on hepaic metabolism and biotransformation enzyme levels, overview [Arun 2006]
Activators (+) in Macrobrachium lamarrei: the enzyme is induced in cases of toxification by sublethal concentrations of oil effluent [Arun 2006]
Specific activity in Macrobrachium lamarrei: effect of toxification on hepatic metabolism and biotransformation enzyme levels, quantitative analysis, overview [Arun 2006]
Localisation in Macrobrachium lamarrei: endoplasmic reticulum membrane (bound, mainly) [Arun 2006]; microsome (predominantly in hepatic fractions) [Arun 2006]
Source tissue in Macrobrachium lamarrei: gill [Arun 2006]; hepatopancreas (high activity) [Arun 2006]; muscle [Arun 2006]
Purification in Macrobrachium lamarrei: partially by preparation of subcellular fractions [Arun 2006]
Natural substrates and products in Macrobrachium malcolmsonii: effect of toxification on hepatic metabolism and biotransformation enzyme levels, overview [Arun 2006]
Activators (+) in Macrobrachium malcolmsonii: the enzyme is induced in cases of toxification by sublethal concentrations of oil effluent [Arun 2006]
Specific activity in Macrobrachium malcolmsonii: effect of toxification on hepatic metabolism and biotransformation enzyme levels, quantitative analysis, overview [Arun 2006]
Localisation in Macrobrachium malcolmsonii: endoplasmic reticulum membrane (bound, mainly) [Arun 2006]; microsome (predominantly in hepatic fractions) [Arun 2006]
Source tissue in Macrobrachium malcolmsonii: gill [Arun 2006]; hepatopancreas (high activity) [Arun 2006]; muscle [Arun 2006]
Purification in Macrobrachium malcolmsonii: partially by preparation of subcellular fractions [Arun 2006]
Reaction and mechanism in Lolium rigidum: RH + [reduced NADPH-hemoprotein reductase] + O2 = ROH + [oxidized NADPH-hemoprotein reductase] + H2O (reaction mechanism) [Gorinova 2005]
Natural substrates and products in Lolium rigidum: chlorotoluron + [reduced NADPH-hemoprotein reductase] + O2 -> ? (ring methyl-hydroxylation) [Gorinova 2005]; the enzyme catalyzes a wide range of reactions in secondary metabolism, overview, the enzyme is important in metabolism of herbicides, overview [Gorinova 2005]
Cofactors in Lolium rigidum: FAD [Gorinova 2005]; NADPH [Gorinova 2005]
Metals and ions in Lolium rigidum: Fe2+ (heme iron) [Gorinova 2005]
Activators (+) in Lolium rigidum: chlorotoluron metabolism in sensitive plants is induced by blue light, induction of P450 in wounded tissues, all plant P450s depend on NADPH-cytochrome P450 reductase for providing the reducing equivalents needed to activate molecular oxygen, induction of the enzyme by light due to coupling of P450 monooxygenase to photosynthetic electron transfer systems in chloroplasts, overview [Gorinova 2005]
Inhibitors (-) in Lolium rigidum: chlorotoluron (metabolism in sensitive plants is induced by blue light) [Gorinova 2005]
Localisation in Lolium rigidum: microsome (membrane-bound) [Gorinova 2005]
Subunits in Lolium rigidum: the enzyme is a membrane-bound heme protein, that consists of a protoporphyrin IX and an apoprotein, which confers the substrate specificity [Gorinova 2005]
Reaction and mechanism in Sorghum sp.: RH + [reduced NADPH-hemoprotein reductase] + O2 = ROH + [oxidized NADPH-hemoprotein reductase] + H2O (reaction mechanism) [Gorinova 2005]
Natural substrates and products in Sorghum sp.: metolachlor + [reduced NADPH-hemoprotein reductase] + O2 -> ? (de-ethylation) [Gorinova 2005]; the enzyme catalyzes a wide range of reactions in secondary metabolism, overview, the enzyme is important in metabolism of herbicides, overview [Gorinova 2005]
Cofactors in Sorghum sp.: FAD [Gorinova 2005]; NADPH [Gorinova 2005]
Metals and ions in Sorghum sp.: Fe2+ (heme iron) [Gorinova 2005]
Activators (+) in Sorghum sp.: induction of P450 in wounded tissues, all plant P450s depend on NADPH-cytochrome P450 reductase for providing the reducing equivalents needed to activate molecular oxygen, induction of the enzyme by light due to coupling of P450 monooxygenase to photosynthetic electron transfer systems in chloroplasts, overview [Gorinova 2005]
Localisation in Sorghum sp.: microsome (membrane-bound) [Gorinova 2005]
Source tissue in Sorghum sp.: seed [Gorinova 2005]
Subunits in Sorghum sp.: the enzyme is a membrane-bound heme protein, that consists of a protoporphyrin IX and an apoprotein, which confers the substrate specificity [Gorinova 2005]

Enzyme: EC 1.14.14.1: unspecific monooxygenase.
Protein in Thermobifida fusca: studied in [Schallmey 2011]
Names used in Thermobifida fusca: CYP154H1 [Schallmey 2011]; cytochrome P450 monooxygenase [Schallmey 2011]
Protein in Bacillus cereus: Q735A2, Q735B3, Q737F3, Q737I9, Q737J4 (strain ATCC 10987; Q735A2: strain ATCC 10987; Q735B3: strain ATCC 10987; Q737F3: strain ATCC 10987; Q737I9: strain ATCC 10987; Q737J4: strain ATCC 10987) [Furuya 2009]
Names used in Bacillus cereus: CYP102 [Furuya 2009]; CYP106 [Furuya 2009]; CYP107 [Furuya 2009]; CYP109 [Furuya 2009]; CYP134 [Furuya 2009]; CYP152 [Furuya 2009]; CYP197 [Furuya 2009]; P450 monooxygenase [Furuya 2009]
Protein in Streptomyces venezuelae: strain ATCC 15439 [Lee 2005]
Names used in Streptomyces venezuelae: cytochrome P450 monooxygenase [Lee 2005]; PikC [Lee 2005]; PikC hydroxylase [Lee 2005]
Protein in Candida tropicalis: ATCC 20336, isozymes CYP52A13, CYP52A17 [Eschenfeldt 2003]
Protein in Solanum tuberosum: studied in [Gorinova 2005]
Names used in Solanum tuberosum: cytochrome P450 monooxygenase [Gorinova 2005]
Protein in Streptomyces coelicolor: studied in [Lamb 2010]
Names used in Streptomyces coelicolor: CYP102 [Lamb 2010]; CYP102A1 (isoform, binds arachidonate more tightly than isoform CYP102B1) [Lamb 2010]; CYP102B1 (isoform) [Lamb 2010]; fatty acid hydroxylase [Lamb 2010]
Protein in Streptomyces tubercidicus: strains R-922 and I-1529, ema genes, and genes cyp229 and cyp230 [Jungmann 2005]
Names used in Streptomyces tubercidicus: Cyp [Jungmann 2005]; cytochrome P450 monooxygenase [Jungmann 2005]; Ema [Jungmann 2005]
Protein in Phelipanche ramosa: broomrape, a root parasitic weed often in tobacco plants [Gorinova 2005]
Names used in Phelipanche ramosa: cytochrome P450 monooxygenase [Gorinova 2005]
Protein in Triticum aestivum: studied in [Gorinova 2005]
Names used in Triticum aestivum: cytochrome P450 monooxygenase [Gorinova 2005]
Protein in Claviceps purpurea: gene cloA [Haarmann 2006]
Names used in Claviceps purpurea: clavine oxidase [Haarmann 2006]; CLOA [Haarmann 2006]; cytochrome P450 monooxygenase [Haarmann 2006]
Protein in Frankia inefficax DSM 45817: FraEuI1c_2494 (E3J2L4), FraEuI1c_1415 (E3J531), FraEuI1c_5334 (E3J9F8) [Lau 2019]
Protein in Tepidiphilus thermophilus: A0A0K6ITW2 [Zhang 2020]
Names used in Tepidiphilus thermophilus: CYP116B46 [Zhang 2020]
Protein in Macrobrachium lamarrei: studied in [Arun 2006]
Names used in Macrobrachium lamarrei: cytochrome P450-dependent monooxygenase [Arun 2006]; MFO [Arun 2006]; mixed function oxygenase [Arun 2006]
Protein in Macrobrachium malcolmsonii: studied in [Arun 2006]
Names used in Macrobrachium malcolmsonii: cytochrome P450-dependent monooxygenase [Arun 2006]; MFO [Arun 2006]; mixed function oxygenase [Arun 2006]
Protein in Lolium rigidum: studied in [Gorinova 2005]
Names used in Lolium rigidum: cytochrome P450 monooxygenase [Gorinova 2005]
Protein in Sorghum sp.: studied in [Gorinova 2005]
Names used in Sorghum sp.: cytochrome P450 monooxygenase [Gorinova 2005]

References:
[Eschenfeldt 2003] Eschenfeldt, W.H.; Zhang, Y.; Samaha, H.; Stols, L.; Eirich, L.D.; Wilson, C.R.; Donnelly, M.I. Transformation of fatty acids catalyzed by cytochrome P450 monooxygenase enzymes of Candida tropicalis (2003), Appl. Environ. Microbiol., 69, 5992-5999.
[Lee 2005] Lee, S.K.; Basnet, D.B.; Hong, J.S.; Jung, W.S.; Choi, C.Y.; Lee, H.C.; Sohng, J.K.; Ryu, K.G.; Kim, D.J.; Ahn, J.S.; Kim, B.S.; Oh, H.C.; Sherman, D.H.; Yoon, Y.J. Structural diversification of macrolactones by substrate-flexible cytochrome P450 monooxygenases (2005), Adv. Synth. Catal., 347, 1369-1378.
[Jungmann 2005] Jungmann, V.; Molnar, I.; Hammer, P.E.; Hill, D.S.; Zirkle, R.; Buckel, T.G.; Buckel, D.; Ligon, J.M.; Pachlatko, J.P. Biocatalytic conversion of avermectin to 4"-oxo-avermectin: characterization of biocatalytically active bacterial strains and of cytochrome p450 monooxygenase enzymes and their genes (2005), Appl. Environ. Microbiol., 71, 6968-6976.
[Gorinova 2005] Gorinova, N.; Nedkovska, M.; Atanassov, A. Cytochrome P450 monooxygenase as a tool for metabolizing of herbicides in plants (2005), Biotechnol. Biotechnol. Equip., 19, 105-115.
[Haarmann 2006] Haarmann, T.; Ortel, I.; Tudzynski, P.; Keller, U. Identification of the cytochrome P450 monooxygenase that bridges the clavine and ergoline alkaloid pathways (2006), Chembiochem, 7, 645-652.
[Arun 2006] Arun, S.; Rajendran, A.; Subramanian, P. Subcellular/tissue distribution and responses to oil exposure of the cytochrome P450-dependent monooxygenase system and glutathione S-transferase in freshwater prawns (Macrobrachium malcolmsonii, M. lamarrei lamarrei) (2006), Ecotoxicology, 15, 341-346.
[Furuya 2009] Furuya, T.; Shibata, D.; Kino, K. Phylogenetic analysis of Bacillus P450 monooxygenases and evaluation of their activity towards steroids (2009), Steroids, 74, 906-912.
[Lamb 2010] Lamb, D.C.; Lei, L.; Zhao, B.; Yuan, H.; Jackson, C.J.; Warrilow, A.G.; Skaug, T.; Dyson, P.J.; Dawson, E.S.; Kelly, S.L.; Hachey, D.L.; Waterman, M.R. Streptomyces coelicolor A3(2) CYP102 protein, a novel fatty acid hydroxylase encoded as a heme domain without an N-terminal redox partner (2010), Appl. Environ. Microbiol., 76, 1975-1980.
[Schallmey 2011] Schallmey, A.; Den Besten, G.; Teune, I.; Kembaren, R.; Janssen, D. Characterization of cytochrome P450 monooxygenase CYP154H1 from the thermophilic soil bacterium Thermobifida fusca (2011), Appl. Microbiol. Biotechnol., 89, 1475-1485.
[Lau 2019] Lau, I.; Feyereisen, R.; Nelson, D.; Bell, S. Analysis and preliminary characterisation of the cytochrome P450 monooxygenases from Frankia sp. EuI1c (Frankia inefficax sp.) (2019), Arch. Biochem. Biophys., 669, 11-21 .
[Zhang 2020] Zhang, L.; Xie, Z.; Liu, Z.; Zhou, S.; Ma, L.; Liu, W.; Huang, J.; Ko, T.; Li, X.; Hu, Y.; Min, J.; Yu, X.; Guo, R.; Chen, C. Structural insight into the electron transfer pathway of a self-sufficient P450 monooxygenase (2020), Nat. Commun., 11, 2676 .